Pathway figure: Specific rearrangements detected in ASD patients
Paper: Autism-specific copy number variants further implicate the phosphatidylinositol signaling pathway and the glutamatergic synapse in the etiology of the disorder. Ivon Cuscó, et al. Hum Mol Genet. 2009 May 15;18(10):1795-1804. PMC2671988, F1

Caption: Specific rearrangements detected in ASD patients. Each subfigure shows, under the patient’s identifier and chromosome number, a scheme of the genomic region containing the CNV. From top to bottom: (i) chromosomal scale (Mb), (ii) G-band of the chromosome, (iii) regional CNVs described in public databases (http://projects.tcag.ca/variation), (iv) genes in the interval, (v) probes of the Illumina or Agilent arrays, (vi) MLPA probes, (vii) probes of the BAC array and (viii) plot with the results of the oligo or SNP array hybridization showing the deleted (below 0.4) or duplicated (above 0.4) intervals flanked by red dots.
